Text mining of the figure suggests these Homo sapiens genes: CACNA1A, MTOR, NLRP1, FOXP3

Caption: Schematic functional hierarchy of metabolic biomarkers of T-cell dysfunction in patients with SLE, depicting the proposed site of impact by NAC. MHP is caused by exposure to nitric oxide (NO). De novo synthesis of NO and maintenance of GSH in reduced form are both dependent on the production of NADPH by the pentose phosphate pathway (PPP). MHP causes mTOR activation which in turn controls the expression of the transcription factor FoxP3.
Paper: N-ACETYLCYSTEINE REDUCES DISEASE ACTIVITY BY BLOCKING MTOR IN T CELLS OF LUPUS PATIENTS. Zhi-Wei Lai, et al. Arthritis Rheum. ;64(9):2937-2946. PMC3411859, F6
Pathway figure: Schematic functional hierarchy of metabolic biomarkers of T-cell dysfunction in patients with SLE, depicting the proposed site of impact by NAC
